Relations of Homo sapiens HMSD in Comparative Toxicogenomics Database, through Pathway Commons
Pathway Commons computed the links between genes from records about chemicals. Many just mean that two genes share a chemical or a treatment in the cited papers.

HMSD has its expression controlled by TGFB1 [PMID 30165855].
HMSD is affected by (-)-epigallocatechin 3-gallate [PMID 31195006]; 17beta-estradiol [PMID 30165855]; S-(1,2-dichlorovinyl)-L-cysteine [PMID 35811015]; aldehyde [PMID 25014914]; benzo[a]pyrene [PMID 27901495]; butan-1-ol [PMID 29432896]; butanal [PMID 26079696]; caffeine [PMID 31195006]; lipopolysaccharide [PMID 35811015]; pentanal [PMID 26079696]; propanal [PMID 26079696]; temozolomide [PMID 31758290].